celastrol methyl ester
Homo sapiens, Comparative Toxicogenomics Database, MeSH C000718427

Celastrol methyl ester results in decreased phosphorylation of protein:
- AKT1, GSK3B (PMID 38848824)

Celastrol methyl ester results in increased phosphorylation of protein:
- DDIT3, EIF2A (PMID 38848824)

Interactions in context:
- Acetylcysteine inhibits the reaction [celastrol methyl ester results in decreased phosphorylation of AKT1 protein] (PMID 38848824)
- Acetylcysteine inhibits the reaction [celastrol methyl ester results in increased phosphorylation of DDIT3 protein] (PMID 38848824)
- Acetylcysteine inhibits the reaction [celastrol methyl ester results in increased phosphorylation of EIF2A protein] (PMID 38848824)

Effects on cell and tissue processes:
- celastrol methyl ester results in increased negative regulation of cell cycle G1/S phase transition, in Esophagus, Cell Line, Tumor (PMID 38848824)
- celastrol methyl ester results in increased negative regulation of cell population proliferation, in Esophagus, Cell Line, Tumor (PMID 38848824)
- [celastrol methyl ester results in increased positive regulation of reactive oxygen species biosynthetic process] which results in increased negative regulation of cell population proliferation, in Esophagus, Cell Line, Tumor (PMID 38848824)
- celastrol methyl ester results in increased positive regulation of apoptotic process, in Esophagus, Cell Line, Tumor (PMID 38848824)
- 4-benzyl-2-methyl-1,2,4-thiadiazolidine-3,5-dione inhibits the reaction [celastrol methyl ester results in increased positive regulation of cell death], in Esophagus, Cell Line, Tumor (PMID 38848824)
- 4-phenylbutyric acid inhibits the reaction [celastrol methyl ester results in increased positive regulation of cell death], in Esophagus, Cell Line, Tumor (PMID 38848824)
- celastrol methyl ester results in increased positive regulation of cell death, in Esophagus, Cell Line, Tumor (PMID 38848824)
- celastrol methyl ester results in increased positive regulation of reactive oxygen species biosynthetic process, in Esophagus, Cell Line, Tumor (PMID 38848824)
